Pathway figure: Combinatorial targeted strategies with some KRASG12C inhibitors to achieve enhanced therapeutic efficacy in non-small cell lung cancer brain metastasis
Paper: Therapeutic advances with KRASG12C inhibitors and combination strategies in non-small cell lung cancer brain metastases. Debanjan Bhattacharya, et al. Cancer Gene Ther. 2026 Feb 9;33(3). PMC13109049, F2

Caption: Targeted combination strategies inhibit mutant KRAS signaling and compensatory pathway components, including dual-specificity protein kinases such as MEK (A), cyclin D-CDK 4/6 signaling, and immune checkpoint activity (B and C), thereby overcoming resistance mechanisms and improving anti-tumor efficacy in KRASG12C mutant cancers. Created with Biorender.com
